N-acetyl-2,7-anhydro-alpha-neuraminate + H2O = N-acetyl-alpha-neuraminate
Rhea reaction RHEA:78519

Left side:
- N-acetyl-2,7-anhydro-alpha-neuraminate [N-acetyl-2,7-anhydro-α-neuraminate]: CHEBI:229228; formula C11H16NO8, charge -1; SMILES CC(=O)N[C@H]1[C@H]2O[C@@](C(=O)[O-])(C[C@@H]1O)O[C@@H]2[C@H](O)CO
- H2O [water]: CHEBI:15377; formula H2O, charge 0; SMILES O
Right side:
- N-acetyl-alpha-neuraminate [N-acetyl-α-neuraminate]: CHEBI:58770; formula C11H18NO9, charge -1; SMILES CC(=O)N[C@H]1[C@H]([C@H](O)[C@H](O)CO)O[C@@](O)(C(=O)[O-])C[C@@H]1O
Reaction SMILES (left to right): [H][C@]1([C@H](O)CO)O[C@]2(C(=O)[O-])C[C@H](O)[C@@H](NC(C)=O)[C@@]1([H])O2.[H]O[H]>>[H][C@@]1([C@H](O)[C@H](O)CO)O[C@@](O)(C(=O)[O-])C[C@H](O)[C@H]1NC(C)=O
Status: approved, chemically balanced.
Cross-references: EcoCyc RXN0-7367; MetaCyc RXN0-7367

Enzymes curated in Swiss-Prot (2 proteins, 2 organisms):
- Escherichia coli (strain K12): nanY, 2,7-anhydro-N-acetylneuraminate hydratase (P39353; experimental; PMID:32542330, PMID:32669363)
- Mediterraneibacter gnavus (strain ATCC 29149 / DSM 114966 / JCM 6515 / VPI C7-9) (Ruminococcus gnavus): RUMGNA_02695, 2,7-anhydro-N-acetylneuraminate hydratase (A7B558; experimental; PMID:32669363)

Literature: PMID:32542330, PMID:32669363
